Reaction: CO2 (MNXM13) + a soluble [acyl-carrier protein] (MNXM740695) + a medium-chain 3-oxoacyl-[acp] (MNXM743935) = a medium-chain fatty acyl-[acp] (MNXM148807) + H(+) (MNXM1) + a malonyl-[acp] (MNXM731939)
Mass and charge balanced.
Compounds:
- CO2 (MNXM13; chebi:16526), CO2, charge 0, SMILES O=C=O
- a soluble [acyl-carrier protein] (MNXM740695; metacycM:ACP), C14H25N3O8PS*2, charge -1, SMILES [*]N[C@@H](COP(=O)([O-])OCC(C)(C)[C@@H](O)C(=O)NCCC(=O)NCCS)C([*])=O
- a medium-chain 3-oxoacyl-[acp] (MNXM743935; metacycM:Medium-Chain-3-oxo-ACPs), C22H36N3O10PS*3, charge -1, SMILES [*]CCCCCC(=O)CC(=O)SCCNC(=O)CCNC(=O)[C@H](O)C(C)(C)COP(=O)([O-])OC[C@H](N[*])C([*])=O
- a medium-chain fatty acyl-[acp] (MNXM148807; metacycM:Medium-Chain-Acyl-ACPs), C20H34N3O9PS*3, charge -1, SMILES [*]CCCCCC(=O)SCCNC(=O)CCNC(=O)[C@H](O)C(C)(C)COP(=O)([O-])OC[C@H](N[*])C([*])=O
- H(+) (MNXM1; mnx:PROTON), H, charge 1, SMILES [H+]
- a malonyl-[acp] (MNXM731939; metacycM:MALONYL-ACP), C17H26N3O11PS*2, charge -2, SMILES [*]N[C@@H](COP(=O)([O-])OCC(C)(C)[C@@H](O)C(=O)NCCC(=O)NCCSC(=O)CC(=O)[O-])C([*])=O

The same reaction in each source database:
- MetaCyc: a medium-chain fatty acyl-[acp] + a malonyl-[acp] + H+ => a medium-chain 3-oxoacyl-[acp] + CO2 + a soluble [acyl-carrier protein]

Names: beta-ketoacyl-[acyl-carrier-protein] synthase I
EC numbers: 2.3.1.41 (beta-ketoacyl-[acyl-carrier-protein] synthase I)
Source identifiers: MetaCyc RXN-20947
MetaNetX MNXR165162
